Organism: Pseudomonas syringae pv. syringae (strain B728a)

Member: 3-hydroxydecanoyl-[acyl-carrier-protein] dehydratase, gene fabA (Psyr_2020), UniProt Q4ZUV9, EC 4.2.1.59, 5.3.3.14
  a (3R)-hydroxyacyl-[ACP] = a (2E)-enoyl-[ACP] + H2O [RHEA:13097]
  (3R)-hydroxydecanoyl-[ACP] = (2E)-decenoyl-[ACP] + H2O [RHEA:41860]
  (2E)-decenoyl-[ACP] = (3Z)-decenoyl-[ACP] [RHEA:23568]
  Location: Cytoplasm
  Evidence for the pathway: by sequence model

Pathway: fatty acid biosynthesis (lipid metabolism) in Pseudomonas syringae pv. syringae (strain B728a).
